Organism: Homo sapiens
Assembly: Heterotrimer

Components:
- ATP1A1 (Sodium/potassium-transporting ATPase subunit alpha-1, UniProt P05023), 1 copy
- ATP1B1 (Sodium/potassium-transporting ATPase subunit beta-1, UniProt P05026), 1 copy
- FXYD5 (FXYD domain-containing ion transport regulator 5, UniProt Q96DB9), 1 copy

Ligands: Mg2+ (CHEBI:18420); Rb+ (CHEBI:49847); K+ (CHEBI:29103); Na+ (CHEBI:29101); ATP (CHEBI:15422)
EC: 7.2.2.13
Rhea reactions: RHEA:18353
Reactome: R-HSA-936770
Evidence: biological system reconstruction evidence based on paralogy evidence used in manual assertion (ECO:0005546)
References: PMID 18075585, PMID 25772291, PMID 19542013, PMID 36926029, PMID 21228272

Complex: Sodium:potassium-exchanging ATPase complex, FXYD5 variant
Complex Portal accession: CPX-8143
Also called: Sodium:potassium-exchanging ATPase complex, dysadherin variant; Na+/K+ pump; Na(+)/K(+) pump; Na(+)/K(+)-exchanging ATPase complex; sodium:potassium ATPase pump; Na(+)/K(+) ATPase alpha-beta-gamma complex; sodium:potassium ATPase alpha-beta-gamma complex; sodium:potassium pump; Na+/K+ ATPase alpha-beta-gamma complex; Na(+)/K(+)-ATPase pump; Na+/K+-exchanging ATPase complex; Na+/K+-ATPase pump

An ATPase-dependent transmembrane transport complex capable of generating electrochemical gradients by exchanging three intracellular sodium ions for two extracellular potassium ions during each cycle of ATP hydrolysis. Na+/K+ pumps can also generate an inward current of protons. Each transport cycle comprises a sequence of conformational transitions that permit extracellular K+ ions to access the binding sites in phosphorylated pumps and cytoplasmic Na+ ions to access the sites after dephosphorylation . Binding of the third Na+ ion triggers autophosphorylation, and binding of the second K+ ion prompts auto-dephosphorylation. This coupling of alternating ion access to ATP hydrolysis ensures forward, energetically uphill, progress of the Na+/K+ transport cycle. The larger pumped Na+ efflux than K+ influx constitutes outward current, a direction tending to make the membrane potential more negative. However, because each step in the cycle is reversible , if the normally transported intracellular Na+ and extracellular K+ are both scarce, the cycle can run backward, thus synthesizing ATP and generating inward, depolarizing current. Variants containing ATP1A1-ATP1B1 appear to be most widely expressed.

Properties: The alpha subunit contains the Na+, K+ and ATP binding sites. The beta subunit is required for routing of the alpha subunit to the plasma membrane and for occlusion of the K+ ions. The gamma subunit regulates the pumping activity in a tissue- and isoform-specific way. Occlusion of K+ is vital for the stability of the complex.

Gene Ontology: sodium:potassium-exchanging ATPase complex (GO:0005890); cellular sodium ion homeostasis (GO:0006883); potassium ion import across plasma membrane (GO:1990573); sodium ion export from cell (GO:0036376); establishment or maintenance of transmembrane electrochemical gradient (GO:0010248); hydrogen ion transmembrane transport (GO:1902600); cellular potassium ion homeostasis (GO:0030007); sodium:potassium-exchanging ATPase activity (GO:0005391); ATP binding (GO:0005524); potassium ion binding (GO:0030955); sodium ion binding (GO:0031402); proton binding (GO:1901691); hydrogen ion transmembrane transporter activity (GO:0015078)